Pathway: UMP biosynthesis via salvage pathway
Organism: Corynebacterium glutamicum (strain R)

Class: Pyrimidine metabolism

Sub-pathway: UMP from uracil
Step 1 of 1: Uracil phosphoribosyltransferase, gene upp (cgR_0804), UniProt A4QC29, EC 2.4.2.9
  UMP + diphosphate = 5-phospho-alpha-D-ribose 1-diphosphate + uracil [RHEA:13017]
  Cofactors: Mg(2+)
  Regulation: Allosterically activated by GTP.
  Function: Catalyzes the conversion of uracil and 5-phospho-alpha-D-ribose 1-diphosphate (PRPP) to UMP and diphosphate.
  Evidence for the pathway: by sequence model
